EC 5.6.2.5: RNA 5'-3' helicase

Class: Isomerases (EC 5.-.-.-) > Isomerases altering macromolecular conformation (EC 5.6.-.-) > Enzymes altering nucleic acid conformation (EC 5.6.2.-)
Reaction catalysed:
- n ATP + n H2O + wound RNA = n ADP + n phosphate + unwound RNA
Rhea reactions: ATP + H2O = ADP + phosphate + H(+) (RHEA:13065)
Comments:
- RNA helicases, which participate in nearly all aspects of RNA metabolism, utilize the energy from ATP hydrolysis to unwind RNA.
- The engine core of helicases is usually made of a pair of RecA-like domains that form an NTP binding cleft at their interface.
- Changes in the chemical state of the NTP binding cleft (binding of the NTP or its hydrolysis products) alter the relative positions of the RecA-like domains and nucleic acid-binding domains, creating structural motions that disrupt the pairing of the nucleic acid, causing separation and unwinding.
- Most RNA helicases utilize a mechanism known as canonical duplex unwinding, in which the helicase binds to a single stranded region adjacent to the duplex and then translocates along the bound strand with defined directionality, displacing the complementary strand.
- Most of these helicases proceed 3' to 5' (type A polarity - cf. EC 5.6.2.6), but some proceed 5' to 3' (type B polarity), and some are able to catalyze unwinding in either direction.
- Most canonically operating helicases require substrates with single stranded regions in a defined orientation (polarity) with respect to the duplex.
- A different class of RNA helicases, EC 5.6.2.7, use a different mechanism and unwind short stretches of RNA with no translocation.
Cofactors recorded on its proteins: Mg(2+) (13), Zn(2+) (11)

Swiss-Prot proteins (29 in 19 organisms):
- Arabidopsis thaliana (Mouse-ear cress): UPF1 (Q9FJR0)
- Bacillus subtilis (strain 168): ylaK (O07635)
- Bos taurus (Bovine): MOV10 (Q0V8H6)
- Caenorhabditis elegans: smg-2 (O76512)
- Danio rerio (Zebrafish) (Brachydanio rerio): mov10b.1 (Q1LXK4), mov10b.2 (Q1LXK5), upf1 (F1RCY6)
- Dictyostelium discoideum (Social amoeba): upf1 (Q54I89)
- Drosophila melanogaster (Fruit fly): armi (Q6J5K9), Upf1 (Q9VYS3)
- Gallus gallus (Chicken): MOV10 (Q5ZKD7)
- Homo sapiens (Human): MOV10L1 (Q9BXT6), MOV10 (Q9HCE1), UPF1 (Q92900), IGHMBP2 (P38935)
- Mesocricetus auratus (Golden hamster): IGHMBP2 (Q60560)
- Mus musculus (Mouse): Mov10l1 (Q99MV5), Mov10 (P23249), Upf1 (Q9EPU0), Ighmbp2 (P40694)
- Mycobacterium tuberculosis (strain ATCC 25618 / H37Rv): phoH2 (O53443)
- Mycolicibacterium smegmatis (strain ATCC 700084 / mc(2)155) (Mycobacterium smegmatis): phoH2 (A0R2V5)
- Neurospora crassa (strain ATCC 24698 / 74-OR23-1A / CBS 708.71 / DSM 1257 / FGSC 987): prd-6 (Q9HEH1)
- Rattus norvegicus (Rat): Ighmbp2 (Q9EQN5)
- Saccharomyces cerevisiae (strain ATCC 204508 / S288c) (Baker's yeast): NAM7 (P30771)
- Schizosaccharomyces pombe (strain 972 / ATCC 24843) (Fission yeast): upf1 (Q09820), sen1 (Q92355)
- Takifugu rubripes (Japanese pufferfish) (Fugu rubripes): rent1 (Q98TR3)
- Thermobispora bispora (strain ATCC 19993 / DSM 43833 / CBS 139.67 / JCM 10125 / KCTC 9307 / NBRC 14880 / R51): phoH2 (D6Y851)
